Reaction: O2 + 3,4-Dihydroxyfluorene <-> 2-Hydroxy-4-(1-oxo-1,3-dihydro-2H-inden-2-ylidene)-but-2-enoic acid (SABIO-RK)